A compound

Reactions:
  UDP-N-acetyl-alpha-D-glucosamine + Poly(ribitol phosphate) <=> UDP + this compound (R02717, EC 2.4.1.70)

Name of this compound: N-Acetyl-D-glucosaminyl-poly(ribitol phosphate)
KEGG compound C04667
